L-glutamyl-[BtrI acyl-carrier protein] decarboxylase
EC 4.1.1.95
Class: Lyases > Carbon-carbon lyases > Carboxy-lyases
Systematic name: L-glutamyl-[BtrI acyl-carrier protein] carboxy-lyase
Also called: btrK (gene name)

## Reaction
L-glutamyl-[BtrI acyl-carrier protein] = 4-amino butanoyl-[BtrI acyl-carrier protein] + CO2

## Reactions in KEGG
gamma-L-Glutamyl-[acp] <=> 4-Aminobutyryl-[acp] + CO2 (R08907)

## Substrates
L-glutamyl-[BtrI acyl-carrier protein]

## Products
4-amino butanoyl-[BtrI acyl-carrier protein]; CO2

## Pathways
Neomycin, kanamycin and gentamicin biosynthesis (map00524)
Biosynthesis of secondary metabolites (map01110)

## Comment
Binds pyridoxal 5'-phosphate. Catalyses a step in the biosynthesis of the side chain of the aminoglycoside antibiotics of the butirosin family. Has very low activity with substrates not bound to an acyl-carrier protein.

## Orthologs
L-glutamyl-[BtrI acyl-carrier protein] decarboxylase (btrK, K13560)

## History
EC 4.1.1.95 created 2012

## References
Li Y et al. Biosynthesis of the unique amino acid side chain of butirosin: possible protective-group chemistry in an acyl carrier protein-mediated pathway. Chem Biol 12:665-75 (2005) PMID:15975512
